# HrcA regulon

Organism: Bordetella avium 197N
Source: RegPrecise 3
Regulator type: Transcription factor
Regulation mode: repressor
Size: 3 genes in 2 operons
Method: comparative genomics reconstruction; positions are relative to the first gene's start codon

Regulated operons:
Operon rpoH
  Site: TTAGCACTCAACCATTTGGAGTGCTAA at -37 (score 7.2)
  rpoH (BAV3285): Heat shock response RNA polymerase sigma factor RpoH (Sigma 32)
Operon groS-groL
  Site: TTAGCACTCGTCGCCGGTGAGTGCTAA at -85 (score 7.9)
  groS (BAV0580): Heat shock protein 60 family co-chaperone GroES
  groL (BAV0579): Heat shock protein 60 family chaperone GroEL

Biological process: Heat shock response
Effector: Heat shock
Regulator family: HrcA
Regulator locus tag: BAV2721
Regulog: HrcA - Alcaligenaceae
